SynGO synapse annotation of Sec5
Organism: Drosophila melanogaster
Type: Gene Ontology causal activity model
Rationale: Fig 3: Loss of Sec5 Prevents Growth of the Neuromuscular Junction Fig 4: Sec5 Is Required for Neurite Outgrowth Fig 5: Transport of an Integral Membrane Protein (CD8) to the Cell Surface Is Impaired in sec5 Mutants, not intracellular trafficking Fig 6: Sec5 was not required for axonal transport of the CD8-containing vesicles but null mutant show strongly reduced surface expression of CD8 and Synaptotagmin-GFP (Fig 7). Fig 8: Synaptic Transmission Persists in sec5 Null Mutants Hence, trafficking for cell growth and membrane protein insertion depend on sec5, whereas transmitter secretion does not 13/2/2017 Pim: -Reading the abstract, the authors suggest that Sec5 is mediating membrane transport/insertion associated with synapse maturation (especially expansion of NMJ). -From this scentence (Fig.3): "However, sec5E10 mutant larvae do not grow substantially between 48 and 96 hr AEL. Because maternal protein decreases dramatically during larval development in the mutant, we looked for any aberrations in the postembryonic maturation of the NMJ." --> 'synapse maturation' -From Fig.5+6+7: Sec5 mediates vesicular axonal transport of TM proteins --> "[GO:0099641] anterograde axonal protein transport". Experimental description: Fig2: sec5E10 larvae, between 72 and 96 hr AEL have no detectable Sec5 protein
Gene products: Sec5

Annotated activities:
1. activity of Sec5 [confocal microscopy, knockout: PMID 12575951]
   part of: anterograde axonal protein transport (occurs in neuromuscular junction) [PMID 12575951]